Reaction: H2O + 3-Phosphonopyruvate <-> Pyruvate + Phosphate (SABIO-RK)
Pathways: Metabolic pathways; Phosphonate and phosphinate metabolism
KEGG Reaction: R08200
MetaNetX Reaction: MNXR111771
Rhea Reaction: 16675
MetaCyc Reaction: 3.11.1.3-RXN

Variovorax sp.: phosphonopyruvate hydrolase (EC 3.11.1.3).
  - H2O + 3-Phosphonopyruvate => Pyruvate + Phosphate; rate law Rapid equilibrium ordered; recombinant; pH 7.5, 25 °C; concentration(3-Phosphonopyruvate) 0 to 0.0002 M, kcat 105 ± 2 s^-1, Kd(Mg2+) 0.00014 ± 4e-05 M, concentration(Mg2+) 0.01 to 0.2 M, Km(3-Phosphonopyruvate) 5e-06 ± 1e-06 M, concentration(unknown compound) 3e-09 M
  - 3-Phosphonopyruvate + H2O => Phosphate + Pyruvate; rate law Michaelis-Menten; recombinant; pH 7.5, 25 °C; Km(Co2+) 6.1e-06 ± 7e-07 M, concentration(Co2+) 0.00305 to 0.0305 M, concentration(3-Phosphonopyruvate) 0.001 M, concentration(unknown compound) 3.7e-09 M
  - 3-Phosphonopyruvate + H2O => Pyruvate + Phosphate; rate law Michaelis-Menten; recombinant; pH 7.5, 25 °C; concentration(Mn2+) 0.000365 to 0.00365 M, concentration(unknown compound) 3e-09 M, concentration(3-Phosphonopyruvate) 0.001 M, Km(Mn2+) 7.3e-07 ± 3e-08 M
  - 3-Phosphonopyruvate + H2O => Pyruvate + Phosphate; rate law Competitive inhibition; recombinant; pH 7.5, 25 °C; concentration(3-Phosphonopyruvate) 1e-05 to 0.0001 M, Km(3-Phosphonopyruvate) 1.95e-05 ± 9e-07 M, Ki(Sulfopyruvate) 0.00021 ± 1e-05 M, kcat 105 ± 2 s^-1, concentration(Sulfopyruvate) 0 to 4e-05 M, concentration(unknown compound) 3.4e-09 M
  - H2O + 3-Phosphonopyruvate => Phosphate + Pyruvate; rate law Michaelis-Menten; recombinant; pH 7.5, 25 °C; Km(Mg2+) 3.5e-06 ± 3e-07 M, concentration(3-Phosphonopyruvate) 0.001 M, kcat 105 ± 2 s^-1, concentration(Mg2+) 0.00175 to 0.0175 M, concentration(unknown compound) 3e-09 M
Variovorax sp.: phosphonopyruvate hydrolase (EC 3.11.1.3). Source: Structure and Kinetics of Phosphonopyruvate Hydrolase from Voriovorax sp. Pal2: New Insight into the Divergence of Catalysis within the PEP Mutase/Isocitrate Lyase Superfamily (PMID 16981709).
  - 3-Phosphonopyruvate + H2O => Phosphate + Pyruvate; activated by Mg2+; rate law Michaelis-Menten; recombinant; pH 7.5, 25 °C; concentration(Mg2+) 0.005 M, Km(3-Phosphonopyruvate) 1.95e-05 ± 9e-07 M, kcat 105 ± 2 s^-1, concentration(unknown compound) 3e-09 M, concentration(3-Phosphonopyruvate) 1e-05 to 0.0001 M
  - 3-Phosphonopyruvate + H2O => Phosphate + Pyruvate; activated by Mg2+; inhibited by Oxalate; rate law Competitive inhibition; recombinant; pH 7.5, 25 °C; Ki(Oxalate) 1.7e-05 ± 1e-06 M, concentration(Oxalate) 0 to 4e-05 M, kcat 105 ± 2 s^-1, concentration(3-Phosphonopyruvate) 1e-05 to 0.0001 M, concentration(unknown compound) 3.4e-09 M, Km(3-Phosphonopyruvate) 1.95e-05 ± 9e-07 M